Pathway: peptidoglycan recycling
Organism: Staphylococcus aureus (strain USA300)

Class: Cell wall biogenesis

Member: 6-phospho-N-acetylmuramidase, gene mupG (SAUSA300_0192), UniProt A0A0H2XHV5, EC 3.2.1.-
  6-phospho-N-acetyl-beta-D-muramate-(1->4)-N-acetyl-D-glucosamine + H2O => N-acetyl-D-muramate 6-phosphate + N-acetyl-D-glucosamine [RHEA:66780] PMID:30524387
  Location: Cytoplasm
  Evidence for the pathway: curator inference (PMID:30524387)
Member: PTS system MurNAc-GlcNAc-specific EIIBC component, gene murP (SAUSA300_0194), UniProt Q2FK70, EC 2.7.1.-
  N-acetyl-beta-D-muramate-(1->4)-N-acetyl-D-glucosamine(out) + N(pros)-phospho-L-histidyl-[protein] => 6-phospho-N-acetyl-beta-D-muramate-(1->4)-N-acetyl-D-glucosamine(in) + L-histidyl-[protein] [RHEA:66784] PMID:30524387
  Location: Cell membrane; Multi-pass membrane protein
  Evidence for the pathway: curator inference (PMID:30524387)
